SMIM10L2A (Homo sapiens): relations recorded in Comparative Toxicogenomics Database
Pathway Commons computed the links between genes from records about chemicals. Many just mean that two genes share a chemical or a treatment in the cited papers.

SMIM10L2A has its expression controlled by TGFB1 [PMID 30165855].
SMIM10L2A is affected by (+)-catechin [PMID 24763279]; 1-hydroxy-1-norresistomycin [PMID 29596799]; 17beta-estradiol [PMID 30165855]; 2-palmitoylglycerol [PMID 37199045]; 5-fluorouracil [PMID 34151400]; N-methyl-4-phenylpyridinium [PMID 24810058]; acrylamide [PMID 32763439]; benzo[a]pyrene [PMID 27901495]; cisplatin [PMID 27392435]; niclosamide [PMID 36318118]; trichostatin A [PMID 24935251].